STRAP (serine/threonine kinase receptor associated protein)
Signalling relations curated in SPIKE. Organism: Homo sapiens.

- Upstream: ATM activates (+) STRAP by phosphorylation [Adams 2008, PMID 18833288]
- Upstream: CHEK2 activates (+) STRAP by phosphorylation [Adams 2008, PMID 18833288]
- Interacts with: STRAP [PMID 17314099]; STRAP [PMID 17314099]; TNIK (Y2H) [PMID 17145710]; GEMIN7 [PMID 15848170]; EIF1B (Y2H) [PMID 17145710]; IKBKE (Y2H) [PMID 17145710, 17353931]; EWSR1 [PMID 17108118]; SMAD3 (IP) [PMID 16189514]; SNRPB [PMID 15848170]; SNRPE [PMID 15848170]; PTP4A3 (Y2H) [PMID 17145710, 17353931]; TGFBR2 [PMID 9856985]; TGFBR1 [PMID 9856985, 17314099]; TRAF6 (Y2H) [PMID 17145710, 17353931]; SNRPD3 [PMID 15848170]; GEMIN6 [PMID 15848170]; NME2 (Y2H) [PMID 17145710, 17353931]; GSK3B (Y2H) [PMID 17145710, 17353931]; EP300 (IP) [PMID 18451878]; NME1 (Y2H) [PMID 17314099]; HLA-B (Y2H) [PMID 17145710, 17353931]; RNPS1 (Y2H) [PMID 17145710, 17353931]; HUS1 (Y2H) [PMID 17145710]; CHEK2 [PMID 18833288]; GH1 (IP) [PMID 17353931]
- Interacts with: SNRPD2 [PMID 15848170]; MTRES1 (IP) [PMID 16169070]; PRKAB1 (Y2H) [PMID 17145710, 17353931]; HSF1 (IP) [PMID 18451878]; ACTR6 (Y2H) [PMID 17145710, 17353931]; CSH1 (Y2H) [PMID 17145710]